Dnm2 (MGI:MGI:109547)
GO-CAM causal activity model. Organism: Mus musculus.

Annotated activities:
- Dnm2 acts causally upstream of or within ventricular septum development [PMID 25807483]
- Dnm2 acts causally upstream of or within aorta development [PMID 25807483]
- Dnm2 acts causally upstream of or within coronary vasculature development [PMID 25807483]
- Dnm2 has protein binding; input Pde6g [PMID 11502744]
Other statements:
- Dnm2 (located in clathrin-coated pit) [PMID 26437238]
- Dnm2 (located in photoreceptor inner segment (part of retina)) [PMID 23746204]